Complex: GRB2-ROS1-SOS complex
Species: Homo sapiens
Database: CORUM
Description: ROS1 directly interacts with the GRB2-SOS complex to activate the ERK/Akt pathway in ER-transfected cells and in cells of patients chronic myelomonocytic leukemia. Since the authors did not specify SOS, we used isoform SOS1.
Synonyms: ROS1-GRB2-SOS complex
Functions: regulation of cell adhesion; regulation of cell population proliferation; regulation of ERK1 and ERK2 cascade
Disease: ROS1 is highly overexpressed and constitutively phosphorylated in approximately 70% of the patients with chronic myelomonocytic leukemia.
Cell line: HEK293T cells, ER-transfected
Purification: anti bait coimmunoprecipitation
Reference: PMID 23415111

Subunits (3):
- GRB2 (growth factor receptor bound protein 2): Growth factor receptor-bound protein 2
- ROS1 (ROS proto-oncogene 1, receptor tyrosine kinase): Proto-oncogene tyrosine-protein kinase ROS
- SOS1 (SOS Ras/Rac guanine nucleotide exchange factor 1): Son of sevenless homolog 1
